PAK4 (p21 (RAC1) activated kinase 4)
Homo sapiens, PhosphoSitePlus kinase-substrate dataset

Notation: residue and position, then seven residues on each side, with modifiable residues in lower case

Substrates (19):
- ARHGEF2 (Rho/Rac guanine nucleotide exchange factor 2): S885 PVDPRRRsLPAGDAL (in vivo)
- CTNNB1 (catenin beta 1): S675 QDykKRLsVELtsSL (in vivo and in vitro)
- ESR1 (estrogen receptor 1): S305 IkRSkkNsLALSLtA (in vitro)
- FH (fumarate hydratase): S46 PNAARMAsQNSFRIE (in vivo and in vitro)
- ITGB1BP1 (integrin subunit beta 1 binding protein 1): S10 RKGKKRHssSsSQSS in ICAP-1_inte_bdg (in vivo and in vitro)
- ITGB5 (integrin subunit beta 5): S759 REFAkFQsERsRARy in Integrin_b_cyt (in vivo and in vitro); S762 AkFQsERsRARyEMA in Integrin_b_cyt (in vivo and in vitro)
- LIMK1 (LIM domain kinase 1): T508 PDRKKRYtVVGNPYW in PK_Tyr_Ser-Thr (in vivo and in vitro)
- LIMK2 (LIM domain kinase 2): T505 NDRKKRYtVVGNPYW in PK_Tyr_Ser-Thr (in vivo)
- MZF1 (myeloid zinc finger 1): S27 VMVkLEDsEEEGEAA (in vitro)
- NFE2L2 (NFE2 like bZIP transcription factor 2): T369 ESSSYGDtLLGLsDs (in vivo and in vitro)
- PAK4 (p21 (RAC1) activated kinase 4): S474 kEVPRRksLVGtPyW in Pkinase (in vivo and in vitro)
- PXN (paxillin): S272 ELDELMAsLSDFKFM (in vivo and in vitro)
- RAN (RAN, member RAS oncogene family): S135 DRkVKAksIVFHRkk in Ras (in vivo and in vitro)
- RUNX1 (RUNX family transcription factor 1): T207 ELEQLRrtAMrVsPH (in vivo)
- SNAI2 (snail family transcriptional repressor 2): S254 sKTFsRMsLLHKHEE in zf-C2H2 (in vivo and in vitro); S158 CDAQSRKsFSCKYCD (in vivo and in vitro)
- STMN2 (stathmin 2): S50 KQINKRAsGQAFELI in Stathmin (in vivo and in vitro)
- TH (tyrosine hydroxylase): S71 RFIGRRQsLIEDARK in TOH_N (in vivo and in vitro)
- TP53 (tumor protein p53): S215 DrNtFrHsVVVPyEP in P53 (in vivo and in vitro)
- WASL (WASP like actin nucleation promoting factor): S484 KRSKAIHssDEDEDE (in vitro); S485 RSKAIHssDEDEDED (in vitro)
